Postulated siderophore biosynthetic pathway of A
SreA-mediated iron regulation in Aspergillus fumigatus. Markus Schrettl, et al. Mol Microbiol. 2008 Oct;70(1):27-43. PMC2610380, F1

Postulated siderophore biosynthetic pathway of A. fumigatus. Biosynthesis of both TAFC and FC starts with N5-hydroxylation of ornithine. Subsequently, the hydroxamate group is formed by the transfer of an acyl group from acyl-coenzyme A (CoA) derivatives to N5-hydroxyornithine. Here the pathways for biosynthesis of TAFC and FC split due to the choice of the acyl group with acetyl for FC and anhydromevalonyl for TAFC. Assembly of the cyclic siderophores fusarinine C and FC is catalysed by different non-ribosomal peptide synthetases (NRPS). TAFC and hydroxyferricrocin are formed by N2-acetylation of fusarinine C and hydroxylation of FC respectively. With exception of the acetyl transferase required for FC biosynthesis all A. fumigatus genes encoding respective enzyme activities have been identified and are indicated (; ).
